Phenylalanine metabolism in Saccharomyces cerevisiae S288C
Subsystem of Dikicioglu2018 - Genome-scale metabolic model of Saccharomyces cerevisiae including comprehensive iron metabolism network (BioModels MODEL1709260000), a genome-scale metabolic model of Saccharomyces cerevisiae S288C. It holds 6 reactions and 10 genes.
The model assigns no subsystems; reactions are grouped by the KEGG pathway of their KEGG reaction, so a group may be only a fragment of its pathway.

reaction | equation | compartment | EC | gene rule | PMID
r_0170: aldehyde dehydrogenase (2-phenylethanol, NAD) | H+ + NADH + phenylacetaldehyde => 2-phenylethanol + NAD | mitochondrion | - | ADH4 [YGL256W] or ADH3 [YMR083W] | 12499363
r_0851: phenylalanine transaminase | 2-oxoglutarate + L-phenylalanine <=> keto-phenylpyruvate + L-glutamate | cytoplasm | - | ARO8 [YGL202W] | 9491082, 9491083
r_0854: phenylpyruvate decarboxylase | H+ + keto-phenylpyruvate => CO2 + phenylacetaldehyde | cytoplasm | - | ARO10 [YDR380W] | 12902239
r_0169: aldehyde dehydrogenase (2-phenylethanol, NAD) | H+ + NADH + phenylacetaldehyde => 2-phenylethanol + NAD | cytoplasm | - | ADH5 [YBR145W] or SFA1 [YDL168W] or ADH1 [YOL086C] | 12702265
r_0185: aldehyde dehydrogenase (phenylacetaldehyde, NAD) | H2O + NAD + phenylacetaldehyde => 2 H+ + NADH + phenylacetic acid | cytoplasm | - | ALD3 [YMR169C] or ALD2 [YMR170C] | 8801420
r_2117: phenylalanine transaminase | pyruvate + L-phenylalanine <=> keto-phenylpyruvate + L-alanine | cytoplasm | - | ARO9 [YHR137W] | 9491082, 9491083